chloride channel 3/4/5
KEGG ortholog K05012
Symbol: CLCN3_4_5

Pathways:
  Neutrophil extracellular trap formation (map04613)

Diseases:
  Hypophosphatemic rickets (H00214)
  X-linked syndromic intellectual developmental disorder (H00658)
  Dent disease (H00694)
  X-linked recessive hypophosphatemic rickets (H02142)
  X-linked recessive nephrolithiasis with renal failure (H02147)
  Low molecular weight proteinuria with hypercalciuria and nephrocalcinosis (H02148)
  X-linked hypercalciuric nephrolithiasis (H02149)
  Neurodevelopmental disorder with movement abnormalities or hypotonia (H02397)

Functional classification:
  KEGG Orthology (KO) > Brite Hierarchies > Protein families: signaling and cellular processes > Ion channels
  Ion channels > Chloride channels > Chloride channel (CLC)

Genes in model organisms:
  Homo sapiens (human): CLCN3, CLCN4, CLCN5
  Mus musculus (house mouse): Clcn3, Clcn4, Clcn5
  Drosophila melanogaster (fruit fly): ClC-c
  Caenorhabditis elegans (nematode): clh-5
  Saccharomyces cerevisiae (budding yeast): GEF1
  Rattus norvegicus (rat): Clcn5, Clcn4, Clcn3
  Danio rerio (zebrafish): clcn5b, clcn3, clcn5a, clcn4
  Schizosaccharomyces pombe (fission yeast): SPOM_SPBC19C7.11, SPOM_SPBC887.02

Cross-references:
  GO: 0005247
  TC: 2.A.49.1.1 2.A.49.1.2 2.A.49.1.3 2.A.49.2.2 2.A.49.2.3 2.A.49.2.8 2.A.49.2.16

References:
  Borsani G et al. Characterization of a human and murine gene (CLCN3) sharing similarities to voltage-gated chloride channels and to a yeast integral membrane protein. Genomics 27:131-41 (1995) PMID:7665160
  Kawasaki M et al. Identification of an acid-activated Cl(-) channel from human skeletal muscles. Am J Physiol 277:C948-54 (1999) doi:10.1152/ajpcell.1999.277.5.C948
  Fisher SE et al. Cloning and characterization of CLCN5, the human kidney chloride channel gene implicated in Dent disease (an X-linked hereditary nephrolithiasis). Genomics 29:598-606 (1995) PMID:8575751
